Tiocarbazil
KEGG compound C18898
Also called: Thiocarbazil

Properties:
Formula: C16H25NOS
Exact mass: 279.1657
Mol weight: 279.44

Classification:
Pesticides > Pesticides > Herbicides > Thiocarbamate herbicides

Cross-references:
CAS: 36756-79-3
PubChem: 124489570
ChEBI: 82045
